Reaction: Digalactosyldiacylglycerol (1-(9Z,12Z)-octadecadienoyl,2-(7Z,10Z)-hexadecadienoyl, 18:2(9Z,12Z)/16:2(7Z,10Z)) + a reduced ferredoxin [iron-sulfur] cluster + 4 NADP(+) + 2 H2O = Digalactosyldiacylglycerol (1-(9Z,12Z)-octadecadienoyl,2-(7Z)-hexadecenoyl, 18:2(9Z,12Z)/16:1(7Z)) + an oxidized ferredoxin [iron-sulfur] cluster + O2 + 4 NADPH
Not balanced or not checked.

The same reaction in each source database:
- BiGG: Digalactosyldiacylglycerol (1-(9Z,12Z)-octadecadienoyl,2-(7Z,10Z)-hexadecadienoyl, 18:2(9Z,12Z)/16:2(7Z,10Z)) + Reduced ferredoxin + 2 H2O H2O + 4 Nicotinamide adenine dinucleotide phosphate = Digalactosyldiacylglycerol (1-(9Z,12Z)-octadecadienoyl,2-(7Z)-hexadecenoyl, 18:2(9Z,12Z)/16:1(7Z)) + Oxidized ferredoxin + 4 Nicotinamide adenine dinucleotide phosphate - reduced + O2 O2
- ModelSEED: 4 NADPH + O2 + Oxidizedferredoxin + Digalactosyldiacylglycerol (1-(9Z,12Z)-octadecadienoyl,2-(7Z)-hexadecenoyl, 18:2(9Z,12Z)/16:1(7Z)) = 2 H2O + 4 NADP + Reducedferredoxin + Digalactosyldiacylglycerol (1-(9Z,12Z)-octadecadienoyl,2-(7Z,10Z)-hexadecadienoyl, 18:2(9Z,12Z)/16:2(7Z,10Z))

Names: Omega-6 desaturase (18:2(9Z,12Z)/16:2(7Z,10Z)) (DGDG); omega-6 desaturase (18:2(9Z,12Z)/16:2(7Z,10Z)) (DGDG); R_DGDGW6DS1829Z12Z1627Z10Z2

Source identifiers: BiGG DGDGW6DS1829Z12Z1627Z10Z2, ModelSEED rxn34929
MetaNetX MNXR97311
